microRNA: hsa-miR-124-5p
Species: Mus musculus
Database: miRTarBase
Content: experimentally tested microRNA to target interactions; genes are those of the organism named

Weak evidence from HITS-CLIP聽, PMID 24038734 (1):
- Tgfbr3 (transforming growth factor, beta receptor III)
